Calcoco1 (MGI:MGI:1914738)
Organism: Mus musculus
Type: Gene Ontology causal activity model

Annotated activities:
- Calcoco1 has chromatin binding [PMID 15383530]
- Calcoco1 acts causally upstream of or within positive regulation of transcription by RNA polymerase II [PMID 15383530]
Other statements:
- Calcoco1 (located in chromatin) [PMID 15383530]